Kinetic measurements of one enzymatic reaction
Ocimum basilicum: geraniol dehydrogenase (EC 1.1.1.183), GEDH1 (Q2KNL6). Source: Analysis of the enzymatic formation of citral in the glands of sweet basil (PMID 16150417).
  forward direction; tissue gland; recombinant; pH 9.5, 25 °C; concentration(Geraniol) 0 to 0.001 M, concentration(NADP+) 0.001 M, kcat 1 ± 0.1 s^-1, Vmax 1.3e-05 ± 1e-06 katal g^-1, kcat/Km(Geraniol) 3.3e+04 M^-1 s^-1, Km(Geraniol) 3e-05 ± 5e-06 M
Ocimum basilicum: cinnamyl-alcohol dehydrogenase (EC 1.1.1.195), CAD1 (Q2KNL5). Source: Analysis of the enzymatic formation of citral in the glands of sweet basil (PMID 16150417).
  forward direction; tissue gland; recombinant; pH 9.5, 25 °C; Km(Geraniol) 7.2e-05 ± 1.3e-05 M, Vmax 9.8e-06 ± 2e-06 katal g^-1, kcat 0.3 ± 0.08 s^-1, concentration(Geraniol) 0 to 0.001 M, concentration(NADP+) 0.001 M, kcat/Km(Geraniol) 5500 M^-1 s^-1
Rauvolfia serpentina: 8-hydroxygeraniol dehydrogenase (EC 1.1.1.324). Source: Acyclic monoterpene primary alcohol:NADP+ oxidoreductase of Rauwolfia serpentina cells: the key enzyme in biosynthesis of monoterpene alcohols (PMID 1864846).
  forward direction; tissue cell culture; rate law Ordered Bi Bi; pH 9, 25 °C; Km(Geraniol) 0.0001 M, concentration(NADP+) 0.0004 M, Vmax 1.183e-05 mol s^-1 g^-1
  reverse direction; tissue cell culture; rate law Ordered Bi Bi; pH 7, 25 °C; Km(Geranial) 8.2e-05 M, Vmax 1.15e-05 mol s^-1 g^-1, concentration(NADPH) 0.0001 M

Reaction: NADP+ + Geraniol <-> H+ + NADPH + Geranial (SABIO-RK)